Organism: Homo sapiens
Source: kinase.com, family

Members (29):
- MAP4K1, MAP4K2, MAP4K3, MAP4K4, MAP4K5, MINK1, MYO3A, MYO3B, NRK, OXSR1, PAK1, PAK2, PAK3, PAK4, PAK5, PAK6, SLK, STK10, STK24, STK25, STK3, STK39, STK4, STRADA, STRADB, TAOK1, TAOK2, TAOK3, TNIK

Category: STE20